# p-Hydroxyfelbamate
KEGG compound C16584

Properties
* Formula: C11H14N2O5
* Exact mass: 254.0903
* Mol weight: 254.24

Reactions
* Felbamate + NADPH + H+ + Oxygen <=> p-Hydroxyfelbamate + NADP+ + H2O (R08303, EC 1.14.14.-)

Pathways
* Drug metabolism - cytochrome P450 (map00982)

Cross-references
* PubChem: 51090912
* ChEBI: 80584
* J-GLOBAL: J440.348G
